MNXR153891: 2 methylbutanoic acid transport H symport

Reaction: PMF (MNXM01) [side 1] + 2 methyl butanoic acid (MNXM1091714) [side 1] = PMF (MNXM01) [side 2] + 2 methyl butanoic acid (MNXM1091714) [side 2]
Mass and charge balanced. Transport between compartments.

The same reaction in each source database:
- BiGG 2MBAt6 (2 methylbutanoic acid transport H symport): H+ [extracellular] + 2 methyl butanoic acid [extracellular] = H+ [cytosol] + 2 methyl butanoic acid [cytosol]
